Organism: Caenorhabditis elegans

Member: Acyl-coenzyme A oxidase acox-1.1, gene acox-1.1, UniProt O62140, EC 1.3.3.-, 1.3.3.6
  nonanoyl-CoA + O2 = (2E)-nonenoyl-CoA + H2O2 [RHEA:38987] PMID:25775534, PMID:29537254, PMID:29863473
  dodecanoyl-CoA + O2 = (2E)-dodecenoyl-CoA + H2O2 [RHEA:40171] PMID:27551084, PMID:29537254, PMID:29863473
  a 2,3-saturated acyl-CoA + O2 = a (2E)-enoyl-CoA + H2O2 [RHEA:38959] PMID:25775534, PMID:27551084, PMID:29537254, PMID:29863473
  heptanoyl-CoA + O2 = (2E)-heptenoyl-CoA + H2O2 [RHEA:66204] PMID:25775534, PMID:27551084
  (8R)-8-hydroxynonanoyl-CoA + O2 = (2E,8R)-8-hydroxynonenoyl-CoA + H2O2 [RHEA:66208] PMID:25775534
  pentanoyl-CoA + O2 = (2E)-pentenoyl-CoA + H2O2 [RHEA:66200] PMID:25775534, PMID:27551084
  hexadecanoyl-CoA + O2 = (2E)-hexadecenoyl-CoA + H2O2 [RHEA:40167] PMID:27551084
  IC-asc-C7-CoA + O2 = IC-asc-DeltaC7-CoA + H2O2 [RHEA:66232] PMID:29863473
  IC-asc-C9-CoA + O2 = IC-asc-DeltaC9-CoA + H2O2 [RHEA:66236] PMID:29863473
  asc-omegaC5-CoA + O2 = asc-omegaDeltaC5-CoA + H2O2 [RHEA:66212] PMID:25775534
  asc-C7-CoA + O2 = asc-DeltaC7-CoA + H2O2 [RHEA:66216] PMID:25775534, PMID:27551084
  asc-omegaC7-CoA + O2 = asc-omegaDeltaC7-CoA + H2O2 [RHEA:66220] PMID:27551084
  asc-C9-CoA + O2 = asc-DeltaC9-CoA + H2O2 [RHEA:66224] PMID:25775534, PMID:27551084, PMID:29863473
  asc-C13-CoA + O2 = asc-DeltaC13-CoA + H2O2 [RHEA:66228] PMID:29863473
  Cofactors: FAD
  Regulation: Activated by ATP (PubMed:27551084). ATP binding leads to a conformational change that promotes FAD cofactor binding and enzyme activity (PubMed:27551084). ATP binding likely occurs during acox-1.1 folding and/or dimer formation (PubMed:27551084).
  Location: Peroxisome
  Evidence for the pathway: experimental (PMID:25775534, PMID:27551084, PMID:29537254)
Member: Acyl-coenzyme A oxidase acox-1.2, gene acox-1.2, UniProt O62137, EC 1.3.3.-
  asc-omegaC5-CoA + O2 = asc-omegaDeltaC5-CoA + H2O2 [RHEA:66212] PMID:25775534, PMID:27551084
  Cofactors: FAD
  Regulation: Activated by ATP (PubMed:27551084). ATP binding leads to a conformational change that promotes FAD cofactor binding and enzyme activity (PubMed:27551084). ATP binding likely occurs during acox-1.2 folding and/or dimer formation (PubMed:27551084). The preference for processing substrates with shorter fatty acid chains is likely due to the closed conformation of the active site (PubMed:27551084).
  Location: Peroxisome
  Evidence for the pathway: experimental (PMID:25775534, PMID:27551084)
Member: Acyl-coenzyme A oxidase acox-1.3, gene acox-1.3, UniProt O62138, EC 1.3.3.-
  asc-C7-CoA + O2 = asc-DeltaC7-CoA + H2O2 [RHEA:66216] PMID:25775534
  Cofactors: FAD
  Regulation: Activated by ATP (By similarity). ATP binding leads to a conformational change that promotes FAD cofactor binding and enzyme activity (By similarity). ATP binding likely occurs during acox-1.3 folding and/or dimer formation (By similarity).
  Location: Peroxisome
  Evidence for the pathway: experimental (PMID:25775534)
Member: Acyl-coenzyme A oxidase acox-1.4, gene acox-1.4, UniProt O62139, EC 1.3.3.-
  asc-C9-CoA + O2 = asc-DeltaC9-CoA + H2O2 [RHEA:66224] PMID:29537254, PMID:29863473
  Cofactors: FAD
  Regulation: Activated by ATP (By similarity). ATP binding leads to a conformational change that promotes FAD cofactor binding and enzyme activity (By similarity). ATP binding likely occurs during acox-1.4 folding and/or dimer formation (By similarity).
  Location: Peroxisome
  Evidence for the pathway: experimental (PMID:29537254)
Member: Probable acyl-coenzyme A oxidase acox-1.5, gene acox-1.5, UniProt P34355, EC 1.3.3.-
  Cofactors: FAD
  Regulation: Activated by ATP (By similarity). ATP binding leads to a conformational change that promotes FAD cofactor binding and enzyme activity (By similarity). ATP binding likely occurs during acox-1.5 folding and/or dimer formation (By similarity).
  Location: Peroxisome
  Function: Involved in the first step of peroxisomal beta-oxidation by catalyzing the desaturation of fatty acid-derived side chains.
  Evidence for the pathway: by similarity
Member: Acyl-coenzyme A oxidase acox-3, gene acox-3, UniProt Q20992, EC 1.3.3.-
  IC-asc-C7-CoA + O2 = IC-asc-DeltaC7-CoA + H2O2 [RHEA:66232] PMID:29863473
  IC-asc-C9-CoA + O2 = IC-asc-DeltaC9-CoA + H2O2 [RHEA:66236] PMID:29863473
  asc-C13-CoA + O2 = asc-DeltaC13-CoA + H2O2 [RHEA:66228] PMID:29863473
  Cofactors: FAD
  Regulation: In contrast to other acyl-coenzyme A oxidases which bind to and are activated by ATP, does not bind ATP.
  Location: Peroxisome
  Function: Involved in the first step of peroxisomal beta-oxidation by catalyzing the desaturation of fatty acid-derived side chains of ascaroside pheromones, which regulates development and behavior (PubMed:29863473). Specifically, shortens indol-3-carbonyl(IC)-ascarosides with 7-carbon (IC-asc-C7) or 9-carbon (IC-asc-C9) side chains and contributes to the shortening of ascarosides with 13-carbon (asc-C13) and 15-carbon (asc-C15) side chains (PubMed:29863473).
  Evidence for the pathway: experimental (PMID:29863473)

Pathway: peroxisomal fatty acid beta-oxidation (lipid metabolism) in Caenorhabditis elegans.
